L-arginine biosynthesis in Penicillium rubens (strain ATCC 28089 / DSM 1075 / NRRL 1951 / Wisconsin 54-1255) (Penicillium chrysogenum)

Class: Amino-acid biosynthesis

Sub-pathway: L-ornithine and N-acetyl-L-glutamate from L-glutamate and N(2)-acetyl-L-ornithine (cyclic)
Step 1 of 1: Arginine biosynthesis bifunctional protein ArgJ, mitochondrial, gene Pc22g15960, UniProt B6HQD4, EC 2.3.1.35, 2.3.1.1
  N(2)-acetyl-L-ornithine + L-glutamate = N-acetyl-L-glutamate + L-ornithine [RHEA:15349]
  L-glutamate + acetyl-CoA = N-acetyl-L-glutamate + CoA + H(+) [RHEA:24292]
  Location: Mitochondrion matrix
  Evidence for the pathway: by sequence model

Sub-pathway: N(2)-acetyl-L-ornithine from L-glutamate
Step 1 of 4: Arginine biosynthesis bifunctional protein ArgJ, mitochondrial, gene Pc22g15960, UniProt B6HQD4, EC 2.3.1.35, 2.3.1.1
  N(2)-acetyl-L-ornithine + L-glutamate = N-acetyl-L-glutamate + L-ornithine [RHEA:15349]
  L-glutamate + acetyl-CoA = N-acetyl-L-glutamate + CoA + H(+) [RHEA:24292]
  Location: Mitochondrion matrix
  Function: Catalyzes two activities which are involved in the cyclic version of arginine biosynthesis: the synthesis of acetylglutamate from glutamate and acetyl-CoA, and of ornithine by transacetylation between acetylornithine and glutamate.
  Evidence for the pathway: by sequence model
Step 1 of 4: Amino-acid acetyltransferase, mitochondrial, gene arg2, UniProt B6H6F3, EC 2.3.1.1
  L-glutamate + acetyl-CoA = N-acetyl-L-glutamate + CoA + H(+) [RHEA:24292]
  Location: Mitochondrion
